Cytochrome c-type biogenesis protein CcmE (ccmE, b2197, UniProt P69490); also called Cytochrome c maturation protein E, Heme chaperone CcmE

Organism: Escherichia coli K-12 MG1655
Location: Cell inner membrane; Single-pass type II membrane protein; Periplasmic side (Potential).
General function: Involved in protein-heme linkage
Specific function: Heme chaperone required for the biogenesis of c-type cytochromes. Transiently binds heme delivered by CcmC and transfers the heme to apo-cytochromes in a process facilitated by CcmF and CcmH

Metabolites
Adenosine triphosphate; ADP; Heme; Hydrogen ion; Phosphate; Water

Gene Ontology
Component: cell part; membrane; plasma membrane
Process: cellular component assembly; cellular component organization; cellular component organization or biogenesis; cellular protein complex assembly; cytochrome complex assembly; macromolecular complex assembly; macromolecule metabolic process; macromolecule modification; metabolic process; post-translational protein modification; protein complex assembly; protein modification process; protein-heme linkage; protein-tetrapyrrole linkage

References
PMID 15513913, PMID 9278503, PMID 12486054, PMID 12429096, PMID 16738553, PMID 11744735, PMID 11384983, PMID 9712585, PMID 7635817